Tcrd-V2 (MGI:MGI:98616)
GO-CAM causal activity model. Organism: Mus musculus.

Annotated activities:
- Tcrd-V2 has MHC protein binding [author statement supported by traceable reference: PMID 11034374]
- Tcrd-V2 has peptide antigen binding [author statement supported by traceable reference: PMID 11034374]